Reaction: S-Adenosyl-L-methionine + Tryptamine <-> S-Adenosyl-L-homocysteine + N-Methyltryptamine (SABIO-RK)

Homo sapiens: amine N-methyltransferase (EC 2.1.1.49), INMT (O95050). Source: Human indolethylamine N-methyltransferase: cDNA cloning and expression, gene cloning, and chromosomal localization (PMID 10552930).
  - Tryptamine + S-Adenosyl-L-methionine => N-Methyltryptamine + S-Adenosyl-L-homocysteine; recombinant; pH 8.5, 37 °C; concentration(S-Adenosyl-L-methionine) 3.4e-05 M, Km(Tryptamine) 0.00292 ± 7e-05 M, concentration(Tryptamine) 3e-05 to 0.004 M
  - Tryptamine + S-Adenosyl-L-methionine => N-Methyltryptamine + S-Adenosyl-L-homocysteine; recombinant; pH 8.5, 37 °C; concentration(S-Adenosyl-L-methionine) 3.4e-05 M, concentration(Tryptamine) 3e-05 to 0.004 M, Km(Tryptamine) 0.00292 ± 0.00024 M
  - S-Adenosyl-L-methionine + Tryptamine => N-Methyltryptamine + S-Adenosyl-L-homocysteine; recombinant; pH 8.5, 37 °C; Km(S-Adenosyl-L-methionine) 2.8e-05 ± 5e-06 M, concentration(Tryptamine) 0.008 M, concentration(S-Adenosyl-L-methionine) 7.5e-07 to 1.2e-05 M
  - S-Adenosyl-L-methionine + Tryptamine => S-Adenosyl-L-homocysteine + N-Methyltryptamine; recombinant; pH 8.5, 37 °C; Km(S-Adenosyl-L-methionine) 2.3e-05 ± 3e-06 M, concentration(Tryptamine) 0.008 M, concentration(S-Adenosyl-L-methionine) 7.5e-07 to 1.2e-05 M
Oryctolagus cuniculus: amine N-methyltransferase (EC 2.1.1.49).
  - S-Adenosyl-L-homocysteine + N-Methyltryptamine => Tryptamine + S-Adenosyl-L-methionine; recombinant; pH 8.5, 37 °C; Km(N-Methyltryptamine) 8.6e-05 ± 6e-06 M
  - S-Adenosyl-L-methionine + Tryptamine => N-Methyltryptamine + S-Adenosyl-L-homocysteine; recombinant; pH 8.5, 37 °C; Km(Tryptamine) 0.0005 ± 0.00017 M
  - Tryptamine + S-Adenosyl-L-methionine => N-Methyltryptamine + S-Adenosyl-L-homocysteine; recombinant; pH 8.5, 37 °C; concentration(Tryptamine) 0.001 M, Km(S-Adenosyl-L-methionine) 1.1e-05 ± 2e-06 M
Oryctolagus cuniculus: amine N-methyltransferase (EC 2.1.1.49), INMT (O97972). Source: Amine N-methyltransferases from rabbit liver (PMID 3949799).
  - Tryptamine + S-Adenosyl-L-methionine => S-Adenosyl-L-homocysteine + N-Methyltryptamine; tissue liver; rate law Michaelis-Menten; pH 8.5, 37 °C; concentration(S-Adenosyl-L-methionine) 3.4e-05 M, kcat 0.4 s^-1, Km(Tryptamine) 0.0003 M
  - Tryptamine + S-Adenosyl-L-methionine => S-Adenosyl-L-homocysteine + N-Methyltryptamine; tissue liver; rate law Michaelis-Menten; pH 8.5, 37 °C; kcat 0.2 s^-1, Km(S-Adenosyl-L-methionine) 1.5e-05 M, concentration(Tryptamine) 0.001 M
  - Tryptamine + S-Adenosyl-L-methionine => S-Adenosyl-L-homocysteine + N-Methyltryptamine; tissue liver; rate law Michaelis-Menten; pH 8.5, 37 °C; Km(Tryptamine) 0.00012 M, concentration(S-Adenosyl-L-methionine) 3.4e-05 M, kcat 0.45 s^-1
  - Tryptamine + S-Adenosyl-L-methionine => S-Adenosyl-L-homocysteine + N-Methyltryptamine; tissue liver; inhibited by N,N-Dimethyltryptamine; rate law Competitive inhibition; pH 8.5, 37 °C; kcat 0.4 s^-1, concentration(S-Adenosyl-L-methionine) 3.4e-05 M, Ki(N,N-Dimethyltryptamine) 1e-05 M, Km(Tryptamine) 0.0003 M
  - Tryptamine + S-Adenosyl-L-methionine => N-Methyltryptamine + S-Adenosyl-L-homocysteine; tissue liver; inhibited by N,N-Dimethyltryptamine; rate law Competitive inhibition; pH 8.5, 37 °C; Ki(N,N-Dimethyltryptamine) 6e-06 M, Km(Tryptamine) 0.00012 M, kcat 0.45 s^-1, concentration(S-Adenosyl-L-methionine) 3.4e-05 M
  - Tryptamine + S-Adenosyl-L-methionine => N-Methyltryptamine + S-Adenosyl-L-homocysteine; tissue liver; rate law Michaelis-Menten; pH 8.5, 37 °C; kcat 0.1167 s^-1, Km(S-Adenosyl-L-methionine) 1.5e-05 M, concentration(Tryptamine) 0.001 M
Oryctolagus cuniculus: amine N-methyltransferase (EC 2.1.1.49), INMT (O97972). Source: Rabbit lung indolethylamine N-methyltransferase. cDNA and gene cloning and characterization (PMID 9852119).
  - Tryptamine + S-Adenosyl-L-methionine => N-Methyltryptamine + S-Adenosyl-L-homocysteine; tissue lung; recombinant; pH 8.5, 37 °C; Km(Tryptamine) 0.00027 ± 5e-05 M
  - Tryptamine + S-Adenosyl-L-methionine => S-Adenosyl-L-homocysteine + N-Methyltryptamine; tissue lung; recombinant; pH 8.5, 37 °C; Km(Tryptamine) 0.00027 ± 2e-05 M
  - Tryptamine + S-Adenosyl-L-methionine => N-Methyltryptamine + S-Adenosyl-L-homocysteine; tissue lung; recombinant; pH 8.5, 37 °C; concentration(Tryptamine) 0.001 M, Km(S-Adenosyl-L-methionine) 1.5e-05 ± 2e-06 M
  - Tryptamine + S-Adenosyl-L-methionine => S-Adenosyl-L-homocysteine + N-Methyltryptamine; tissue lung; recombinant; pH 8.5, 37 °C; Km(S-Adenosyl-L-methionine) 2.2e-05 ± 5e-06 M, concentration(Tryptamine) 0.001 M
  - S-Adenosyl-L-methionine + Tryptamine => S-Adenosyl-L-homocysteine + N-Methyltryptamine; tissue lung; inhibited by N,N-Dimethyltryptamine
  - S-Adenosyl-L-methionine + Tryptamine => S-Adenosyl-L-homocysteine + N-Methyltryptamine; tissue lung; inhibited by Naratriptan
  - S-Adenosyl-L-methionine + Tryptamine => S-Adenosyl-L-homocysteine + N-Methyltryptamine; tissue lung; inhibited by Sumatriptan
  - S-Adenosyl-L-methionine + Tryptamine => S-Adenosyl-L-homocysteine + N-Methyltryptamine; tissue lung; inhibited by Zolmitriptan